terramides biosynthetic gene cluster (FunBGCs FBGC00749)

Organism: Aspergillus terreus NIH2624

Genes, in cluster order
- tamA (ATEG_08448; XP_001217069.1; 2556 aa, -): nonribosomal peptide synthetase TamA
- ATEG_08447 (XP_001217068.1; 243 aa, +): methyltransferase ATEG_08447
- ATEG_08446 (XP_001217067.1; 343 aa, +): medium-chain dehydrogenase/reductase ATEG_08446
- ATEG_08445 (XP_001217066.1; 561 aa, -): major facilitator superfamily transporter ATEG_08445
- ATEG_08444 (XP_001217065.1; 203 aa, -): AhpD-like protein ATEG_08444
- ATEG_08443 (XP_001217064.1; 515 aa, +): cytochrome P450 monooxygenase ATEG_08443
- ATEG_08442 (XP_001217063.1; 454 aa, -): transcription factor ATEG_08442
- tamB (ATEG_08441; XP_001217062.1; 558 aa, -): cytochrome P450 monooxygenase TamB

References: PMID 39349940